Organism: Hypomyces subiculosus DSM11932
Core enzymes: NR-PKS, HR-PKS

Genes, in cluster order
- hpm1 (ACD39760.1; 502 aa, -): cytochrome P450 monooxygenase Hpm1
- hpm2 (ACD39761.1; 212 aa, +): glutathione S-transferase Hpm2
- hpm3 (ACD39762.1; 2049 aa, -): polyketide synthase Hpm3
- hpm4 (ACD39763.1; 534 aa, +): hypothetical protein Hpm4
- hpm5 (ACD39764.1; 398 aa, +): methyltransferase Hpm5
- hpm6 (ACD39765.1; 564 aa, +): major facilitator superfamily transporter Hpm6
- hpm7 (ACD39766.1; 602 aa, +): FAD-dependent monooxygenase Hpm7
- hpm8 (ACD39767.1; 2349 aa, +): polyketide synthase Hpm8
- hpm9 (ACD39768.1; 628 aa, +): FAD-linked oxidoreductase Hpm9

References: PMID 18567690, doi:10.1128/AEM.00478-08

The cluster makes hypothemycin (FunBGCs FBGC00065).